# hexahydrodifenidol
Type: synthetic organic

Targets:
M1 receptor [Chrm1] (antagonist; pKi 8.0; rat; PMID 2704370)
M2 receptor [CHRM2] (antagonist; pKi 6.7; human; PMID 2704370)
M3 receptor [CHRM3] (antagonist; pKi 7.8; human; PMID 2704370)
M4 receptor [CHRM4] (antagonist; pKi 7.1; human; PMID 2704370)
M5 receptor [CHRM5] (antagonist; pKi 7.1; human; PMID 2704370)